Kievitone
KEGG compound C01590

Properties:
* Formula: C20H20O6
* Exact mass: 356.1260
* Mol weight: 356.37

Reactions:
* Kievitone hydrate <=> Kievitone + H2O (R03622, EC 4.2.1.95)

Classification:
* Lipids > PK  Polyketides > PK12 Flavonoids > PK1205 Isoflavonoids
* Phytochemical compounds > Flavonoids > Isoflavonoids > Isoflavanones

Cross-references:
* CAS: 40105-60-0
* PubChem: 4745
* ChEBI: 16832
* LIPIDMAPS: LMPK12050479
* KNApSAcK: C00002541
* J-GLOBAL: J17.657E
